Reaction: (5S)-hydroperoxy-(15S)-hydroxy-(6E,8Z,11Z,13E)-eicosatetraenoate (MNXM163042) = (7E,9E,11Z,13E,15S)-(5S,6S)-5,6-epoxyicosa-15-hydroxy-7,9,11,13-tetraenoate (MNXM819443) + H2O (WATER)
Mass and charge balanced.
Compounds:
- (5S)-hydroperoxy-(15S)-hydroxy-(6E,8Z,11Z,13E)-eicosatetraenoate (MNXM163042; chebi:131564), C20H31O5, charge -1, SMILES CCCCC[C@H](O)/C=C/C=C\C/C=C\C=C\[C@H](CCCC(=O)[O-])OO
- (7E,9E,11Z,13E,15S)-(5S,6S)-5,6-epoxyicosa-15-hydroxy-7,9,11,13-tetraenoate (MNXM819443; metacycM:CPD-22260), C20H29O4, charge -1, SMILES CCCCC[C@H](O)/C=C/C=C\C=C\C=C\[C@@H]1O[C@@H]1CCCC(=O)[O-]
- H2O (WATER; mnx:WATER), H2O, charge 0, SMILES [H]O[H]

The same reaction in each source database:
- MetaCyc: (5S,6E,8Z,11Z,13E,15S)-5-hydroperoxy-15-hydroxyicosa-6,8,11,13-tetraenoate => (7E,9E,11Z,13E,15S)-(5S,6S)-5,6-epoxyicosa-15-hydroxy-7,9,11,13-tetraenoate + H2O

Names: arachidonate 5-lipoxygenase
EC numbers: 1.13.11.34 (arachidonate 5-lipoxygenase)
Source identifiers: MetaCyc RXN-20579
MetaNetX MNXR164925
